Reaction: (2E,6E,10E)-geranylgeraniol + 2 a reduced ferredoxin [iron-sulfur] cluster + 2 H(+) + O2 = 16-hydroxy-(2E,6E,10E)-geranylgeraniol + 2 an oxidized ferredoxin [iron-sulfur] cluster + H2O
Mass and charge balanced.

The same reaction in each source database:
- MetaCyc: geranylgeraniol + 2 a reduced ferredoxin [iron-sulfur] cluster + dioxygen + 2 H+ => (2E,6E,10E,14E)-2,6,10,14-tetramethylhexadeca-2,6,10,14-tetraene-1,16-diol + H2O + 2 an oxidized ferredoxin [iron-sulfur] cluster

Names: methyl-branched lipid omega-hydroxylase
EC numbers: 1.14.15.14 (methyl-branched lipid omega-hydroxylase)
Source identifiers: MetaCyc RXN-16850
MetaNetX MNXR120436
